Protein glycosylation in Oryctolagus cuniculus (Rabbit)

Class: Protein modification

Member: Galactoside alpha-(1,2)-fucosyltransferase 1, gene FUT1, UniProt Q10979, EC 2.4.1.69, 2.4.1.344
  a beta-D-galactosyl-(1->4)-N-acetyl-beta-D-glucosaminyl derivative + GDP-beta-L-fucose = an alpha-L-Fuc-(1->2)-beta-D-Gal-(1->4)-beta-D-GlcNAc derivative + GDP + H(+) [RHEA:50668]
  a ganglioside GA1 + GDP-beta-L-fucose => a ganglioside Fuc-GA1 + GDP + H(+) [RHEA:48320]
  a beta-D-Gal-(1->3)-beta-D-GlcNAc-(1->3)-beta-D-Gal-(1->4)-beta-D-Glc-(1<->1')-Cer(d18:1(4E)) + GDP-beta-L-fucose => alpha-L-fucosyl-(1->2)- beta-D-galactosyl-(1->3)-N-acetyl-beta-D-glucosaminyl-(1->3)-beta-D-galactosyl-(1->4)-beta-D-glucosyl-(1<->1')-N-acylsphing-4-enine + GDP + H(+) [RHEA:32175]
  a neolactoside nLc4Cer(d18:1(4E)) + GDP-beta-L-fucose => a neolactoside IV(2)-alpha-Fuc-nLc4Cer(d18:1(4E)) + GDP + H(+) [RHEA:48304]
  a ganglioside GM1 + GDP-beta-L-fucose => a ganglioside Fuc-GM1 + GDP + H(+) [RHEA:48292]
  beta-D-galactosyl-(1->3)-N-acetyl-D-galactosamine + GDP-beta-L-fucose => alpha-L-fucosyl-(1->2)-beta-D-galactosyl-(1->3)-N-acetyl-D-galactosamine + GDP + H(+) [RHEA:62964]
  Location: Golgi apparatus, Golgi stack membrane; Single-pass type II membrane protein
  Evidence for the pathway: by similarity
Member: Galactoside alpha-(1,2)-fucosyltransferase 2, gene FUT2, UniProt Q10983, EC 2.4.1.69, 2.4.1.344
  a beta-D-galactosyl-(1->3)-N-acetyl-beta-D-glucosaminyl derivative + GDP-beta-L-fucose => an alpha-L-Fuc-(1->2)-beta-D-Gal-(1->3)-beta-D-GlcNAc derivative + GDP + H(+) [RHEA:50664] PMID:7721792
  a beta-D-galactosyl-(1->4)-N-acetyl-beta-D-glucosaminyl derivative + GDP-beta-L-fucose => an alpha-L-Fuc-(1->2)-beta-D-Gal-(1->4)-beta-D-GlcNAc derivative + GDP + H(+) [RHEA:50668] PMID:7721792
  a neolactoside nLc4Cer + GDP-beta-L-fucose => a neolactoside IV(2)-alpha-Fuc-nLc4Cer + GDP + H(+) [RHEA:48800]
  a neolactoside nLc4Cer(d18:1(4E)) + GDP-beta-L-fucose => a neolactoside IV(2)-alpha-Fuc-nLc4Cer(d18:1(4E)) + GDP + H(+) [RHEA:48304]
  a ganglioside GM1 + GDP-beta-L-fucose => a ganglioside Fuc-GM1 + GDP + H(+) [RHEA:48292]
  a ganglioside GA1 + GDP-beta-L-fucose => a ganglioside Fuc-GA1 + GDP + H(+) [RHEA:48320]
  Lc4Cer + GDP-beta-L-fucose => alpha-L-fucosyl-(1->2)-beta-D-galactosyl-(1->3)-N-acetyl-beta-D-glucosaminyl-(1->3)-beta-D-galactosyl-(1->4)-beta-D-glucosyl-(1<->1')-ceramide + GDP + H(+) [RHEA:48792]
  a beta-D-Gal-(1->3)-beta-D-GlcNAc-(1->3)-beta-D-Gal-(1->4)-beta-D-Glc-(1<->1')-Cer(d18:1(4E)) + GDP-beta-L-fucose => alpha-L-fucosyl-(1->2)- beta-D-galactosyl-(1->3)-N-acetyl-beta-D-glucosaminyl-(1->3)-beta-D-galactosyl-(1->4)-beta-D-glucosyl-(1<->1')-N-acylsphing-4-enine + GDP + H(+) [RHEA:32175]
  a ganglioside GD1b + GDP-beta-L-fucose => a ganglioside Fuc-GD1b + GDP + H(+) [RHEA:48324]
  a ganglioside GM1 (d18:1(4E)) + GDP-beta-L-fucose => a ganglioside Fuc-GM1 (d18:1(4E)) + GDP + H(+) [RHEA:42040]
  a globoside GalGb4Cer (d18:1(4E)) + GDP-beta-L-fucose => a globoside Globo-H (d18:1(4E)) + GDP + H(+) [RHEA:42044]
  a lactoside III(4)-a-Fuc-Lc4Cer + GDP-beta-L-fucose => a lactoside IV(2),III(4)-a-[Fuc]2-Lc4Cer + GDP + H(+) [RHEA:62616]
  beta-D-galactosyl-(1->3)-N-acetyl-D-galactosamine + GDP-beta-L-fucose => alpha-L-fucosyl-(1->2)-beta-D-galactosyl-(1->3)-N-acetyl-D-galactosamine + GDP + H(+) [RHEA:62964]
  Location: Golgi apparatus, Golgi stack membrane; Single-pass type II membrane protein
  Function: Catalyzes the transfer of L-fucose, from a guanosine diphosphate-beta-L-fucose, to the terminal galactose on both O- and N-linked glycans chains of cell surface glycoproteins and glycolipids and the resulting epitope regulates several processes such as cell-cell interaction including host-microbe interaction, cell surface expression and cell proliferation (PubMed:7721792). Preferentially fucosylates gangliosides GA1 and GM1 in the antrum, cecum and colon and in the female reproductive organs. Fucosylated host glycoproteins or glycolipids mediate interaction with intestinal microbiota influencing its composition (By similarity). Creates a soluble precursor oligosaccharide FuC-alpha ((1,2)Galbeta-) called the H antigen which is an essential substrate for the final step in the soluble ABO blood group antigen synthesis pathway (PubMed:7721792).
  Evidence for the pathway: experimental (PMID:7721792)
Member: Mannosyl-oligosaccharide 1,2-alpha-mannosidase IA, gene MAN1A1, UniProt P45701, EC 3.2.1.113
  N(4)-(alpha-D-Man-(1->2)-alpha-D-Man-(1->2)-alpha-D-Man-(1->3)-[alpha-D-Man-(1->2)-alpha-D-Man-(1->3)-[alpha-D-Man-(1->2)-alpha-D-Man-(1->6)]-alpha-D-Man-(1->6)]-beta-D-Man-(1->4)-beta-D-GlcNAc-(1->4)-beta-D-GlcNAc)-L-asparaginyl-[protein] (N-glucan mannose isomer 9A1,2,3B1,2,3) + 4 H2O = N(4)-(alpha-D-Man-(1->3)-[alpha-D-Man-(1->3)-[alpha-D-Man-(1->6)]-alpha-D-Man-(1->6)]-beta-D-Man-(1->4)-beta-D-GlcNAc-(1->4)-beta-D-GlcNAc)-L-asparaginyl-[protein] (N-glucan mannose isomer 5A1,2) + 4 beta-D-mannose [RHEA:56008]
  N(4)-(alpha-D-Man-(1->2)-alpha-D-Man-(1->2)-alpha-D-Man-(1->3)-[alpha-D-Man-(1->3)-[alpha-D-Man-(1->2)-alpha-D-Man-(1->6)]-alpha-D-Man-(1->6)]-beta-D-Man-(1->4)-beta-D-GlcNAc-(1->4)-beta-D-GlcNAc)-L-asparaginyl-[protein] (N-glucan mannose isomer 8A1,2,3B1,3) + 3 H2O = N(4)-(alpha-D-Man-(1->3)-[alpha-D-Man-(1->3)-[alpha-D-Man-(1->6)]-alpha-D-Man-(1->6)]-beta-D-Man-(1->4)-beta-D-GlcNAc-(1->4)-beta-D-GlcNAc)-L-asparaginyl-[protein] (N-glucan mannose isomer 5A1,2) + 3 beta-D-mannose [RHEA:56028]
  Cofactors: Ca(2+)
  Regulation: Inhibited by both 1-deoxymannojirimycin and kifunensine.
  Location: Golgi apparatus membrane; Single-pass type II membrane protein
  Function: Involved in the maturation of Asn-linked oligosaccharides. Progressively trim alpha-1,2-linked mannose residues from Man(9)GlcNAc(2) to produce Man(5)GlcNAc(2).
  Evidence for the pathway: by similarity
Member: Alpha-1,3-mannosyl-glycoprotein 2-beta-N-acetylglucosaminyltransferase, gene MGAT1, UniProt P27115, EC 2.4.1.101
  N(4)-(alpha-D-Man-(1->3)-[alpha-D-Man-(1->3)-[alpha-D-Man-(1->6)]-alpha-D-Man-(1->6)]-beta-D-Man-(1->4)-beta-D-GlcNAc-(1->4)-beta-D-GlcNAc)-L-asparaginyl-[protein] (N-glucan mannose isomer 5A1,2) + UDP-N-acetyl-alpha-D-glucosamine => N(4)-{beta-D-GlcNAc-(1->2)-alpha-D-Man-(1->3)-[alpha-D-Man-(1->3)-[alpha-D-Man-(1->6)]-alpha-D-Man-(1->6)]-beta-D-Man-(1->4)-beta-D-GlcNAc-(1->4)-beta-D-GlcNAc}-L-asparaginyl-[protein] + UDP + H(+) [RHEA:11456] PMID:1824724
  an N(4)-{alpha-D-Man-(1->3)-[alpha-D-Man-(1->6)]-beta-D-Man-(1->4)-beta-D-GlcNAc-(1->4)-beta-D-GlcNAc}-L-asparaginyl-[protein] + UDP-N-acetyl-alpha-D-glucosamine => an N(4)-{beta-D-GlcNAc-(1->2)-alpha-D-Man-(1->3)-[alpha-D-Man-(1->6)]-beta-D-Man-(1->4)-beta-D-GlcNAc-(1->4)-beta-D-GlcNAc}-L-asparaginyl-[protein] + UDP + H(+) [RHEA:84123]
  Cofactors: Mn(2+)
  Location: Golgi apparatus membrane; Single-pass type II membrane protein. Cytoplasm, perinuclear region
  Evidence for the pathway: experimental (PMID:1824724)
Member: UDP-N-acetylglucosamine--peptide N-acetylglucosaminyltransferase 110 kDa subunit, gene OGT, UniProt P81436, EC 2.4.1.255
  L-seryl-[protein] + UDP-N-acetyl-alpha-D-glucosamine = 3-O-(N-acetyl-beta-D-glucosaminyl)-L-seryl-[protein] + UDP + H(+) [RHEA:48904] PMID:2137449
  L-threonyl-[protein] + UDP-N-acetyl-alpha-D-glucosamine = 3-O-(N-acetyl-beta-D-glucosaminyl)-L-threonyl-[protein] + UDP + H(+) [RHEA:48908] PMID:2137449
  Regulation: Inhibited by UDP.
  Location: Nucleus. Cytoplasm
  Evidence for the pathway: experimental (PMID:2137449)
